MNXR194395: reaction in the MetaNetX namespace

Reaction: AH2 + verruculide C + O2 = verruculide C epoxide + A + H2O
Not balanced or not checked.
Compounds:
- AH2 (MNXM1105763; chebi:17499), H4*, charge 0, SMILES [H][*]([H])([H])[H]
- verruculide C (MNXM1119460; chebi:156409), C25H34O4, charge 0, SMILES CC(C)=CCC/C(C)=C/CC/C(C)=C/CC1=C2C[C@@H](C)OC(=O)C2=C(O)C=C1O
- O2 (MNXM735438; chebi:15379), O2, charge 0, SMILES O=O
- verruculide C epoxide (MNXM1119461; chebi:156410), C25H34O5, charge 0, SMILES C/C(=C\CC1=C2C[C@@H](C)OC(=O)C2=C(O)C=C1O)CC/C=C(\C)CC[C@@H]1OC1(C)C
- A (MNXM35; chebi:13193), H4*, charge 0, SMILES [H][*]([H])([H])[H]
- H2O (WATER; mnx:WATER), H2O, charge 0, SMILES [H]O[H]

The same reaction in each source database:
- Rhea 65256: verruculide C + AH2 + O2 = verruculide C epoxide + A + H2O
